Reaction: diphosphate + H(+) + 2-oxo-dAMP = 2-oxo-dATP + H2O
Mass and charge balanced.
Compounds:
- diphosphate (MNXM11; chebi:33019), HO7P2, charge -3, SMILES [H]OP(=O)([O-])OP(=O)([O-])[O-]
- H(+) (MNXM1; mnx:PROTON), H, charge 1, SMILES [H+]
- 2-oxo-dAMP (MNXM5469; chebi:63212), C10H12N5O7P, charge -2, SMILES NC1=NC(=O)NC2=C1N=CN2[C@H]1C[C@H](O)[C@@H](COP(=O)([O-])[O-])O1
- 2-oxo-dATP (MNXM9835; chebi:77897), C10H12N5O13P3, charge -4, SMILES NC1=NC(=O)NC2=C1N=CN2[C@H]1C[C@H](O)[C@@H](COP(=O)([O-])OP(=O)([O-])OP(=O)([O-])[O-])O1
- H2O (WATER; mnx:WATER), H2O, charge 0, SMILES [H]O[H]

The same reaction in each source database:
- KEGG: 2-Hydroxy-dATP + H2O <=> 2-Hydroxy-dAMP + Diphosphate
- MetaCyc: 2-hydroxy-dATP + H2O => 2-hydroxy-dAMP + diphosphate + H+
- Rhea: 2-oxo-dATP + H2O = 2-oxo-dAMP + diphosphate + H(+)
- SABIO-RK: H2O + 2-hydroxy-dATP = Diphosphate + 2-hydroxy-dAMP
- ModelSEED: H2O + 2-Hydroxy-dATP = PPi + 2 H+ + 2-Hydroxy-dAMP
- ModelSEED: H2O + 2-hydroxy-dATP = PPi + 2 H+ + 2-Hydroxy-dAMP
- ModelSEED: H2O + 2-Hydroxy-dATP = PPi + 2 H+ + 2-hydroxydeoxyadenosine 5'-monophosphate

Names: 2-hydroxy-dATP diphosphohydrolase; R09833; (2'-deoxy) ribonucleoside 5'-triphosphate pyrophosphohydrolase; 2-hydroxy-dATP diphosphatase; MTH1; MTH2; NUDT1; RXN-12815.c; oxidized purine nucleoside triphosphatase; RXN0-6957.c
EC numbers: 3.6.1.-; 3.6.1.56 (2-hydroxy-dATP diphosphatase)
Source identifiers: KEGG R09833, MetaCyc RXN0-6957, Rhea 31583, SABIO-RK 13671, ModelSEED rxn16674, ModelSEED rxn18184, ModelSEED rxn26469
MetaNetX MNXR113235
